Pyridoxal 5'-phosphate salvage in Escherichia coli (strain 55989 / EAEC)

Class: Cofactor metabolism

Sub-pathway: pyridoxal 5'-phosphate from pyridoxal
Step 1 of 1: Pyridoxine/pyridoxal/pyridoxamine kinase, gene pdxK (EC55989_2708), UniProt B7LCG3, EC 2.7.1.35
  pyridoxal + ATP = pyridoxal 5'-phosphate + ADP + H(+) [RHEA:10224]
  pyridoxine + ATP = pyridoxine 5'-phosphate + ADP + H(+) [RHEA:25108]
  pyridoxamine + ATP = pyridoxamine 5'-phosphate + ADP + H(+) [RHEA:25104]
  Cofactors: Mg(2+)
  Function: B6-vitamer kinase involved in the salvage pathway of pyridoxal 5'-phosphate (PLP). Catalyzes the phosphorylation of pyridoxine (PN), pyridoxal (PL), and pyridoxamine (PM), forming their respective 5'-phosphorylated esters, i.e. PNP, PLP and PMP.
  Evidence for the pathway: by sequence model

Sub-pathway: pyridoxamine 5'-phosphate from pyridoxamine
Step 1 of 1: Pyridoxine/pyridoxal/pyridoxamine kinase, gene pdxK (EC55989_2708), UniProt B7LCG3, EC 2.7.1.35
  pyridoxal + ATP = pyridoxal 5'-phosphate + ADP + H(+) [RHEA:10224]
  pyridoxine + ATP = pyridoxine 5'-phosphate + ADP + H(+) [RHEA:25108]
  pyridoxamine + ATP = pyridoxamine 5'-phosphate + ADP + H(+) [RHEA:25104]
  Cofactors: Mg(2+)
  Function: B6-vitamer kinase involved in the salvage pathway of pyridoxal 5'-phosphate (PLP). Catalyzes the phosphorylation of pyridoxine (PN), pyridoxal (PL), and pyridoxamine (PM), forming their respective 5'-phosphorylated esters, i.e. PNP, PLP and PMP.
  Evidence for the pathway: by sequence model

Sub-pathway: pyridoxal 5'-phosphate from pyridoxamine 5'-phosphate
Step 1 of 1: Pyridoxine/pyridoxamine 5'-phosphate oxidase, gene pdxH (EC55989_1806), UniProt B7L5J1, EC 1.4.3.5
  pyridoxamine 5'-phosphate + O2 + H2O = pyridoxal 5'-phosphate + H2O2 + NH4(+) [RHEA:15817]
  pyridoxine 5'-phosphate + O2 = pyridoxal 5'-phosphate + H2O2 [RHEA:15149]
  Cofactors: FMN
  Function: Catalyzes the oxidation of either pyridoxine 5'-phosphate (PNP) or pyridoxamine 5'-phosphate (PMP) into pyridoxal 5'-phosphate (PLP).
  Evidence for the pathway: by sequence model

Sub-pathway: pyridoxine 5'-phosphate from pyridoxine
Step 1 of 1: Pyridoxine/pyridoxal/pyridoxamine kinase, gene pdxK (EC55989_2708), UniProt B7LCG3, EC 2.7.1.35
  pyridoxal + ATP = pyridoxal 5'-phosphate + ADP + H(+) [RHEA:10224]
  pyridoxine + ATP = pyridoxine 5'-phosphate + ADP + H(+) [RHEA:25108]
  pyridoxamine + ATP = pyridoxamine 5'-phosphate + ADP + H(+) [RHEA:25104]
  Cofactors: Mg(2+)
  Evidence for the pathway: by sequence model

Sub-pathway: pyridoxal 5'-phosphate from pyridoxine 5'-phosphate
Step 1 of 1: Pyridoxine/pyridoxamine 5'-phosphate oxidase, gene pdxH (EC55989_1806), UniProt B7L5J1, EC 1.4.3.5
  pyridoxamine 5'-phosphate + O2 + H2O = pyridoxal 5'-phosphate + H2O2 + NH4(+) [RHEA:15817]
  pyridoxine 5'-phosphate + O2 = pyridoxal 5'-phosphate + H2O2 [RHEA:15149]
  Cofactors: FMN
  Evidence for the pathway: by sequence model
